Causal activity model. Organism: Drosophila melanogaster.

1. protein-macromolecule adaptor activity, enabled by ECSIT (part of mitochondrial complex I intermediate assembly complex) [sequence similarity: GO_REF:0000024]
   input: Egm [GO_REF:0000024]; NdufAF1 [GO_REF:0000024]
   occurs in: mitochondrion [PMID 34386730]
   part of: mitochondrial respiratory chain complex I assembly [PMID 34386730]
   directly positively regulates (+) step 2 (Egm protein-macromolecule adaptor activity) [sequence similarity: GO_REF:0000024]
   is constitutively upstream of step 3 (NdufAF1 activity) [sequence similarity: GO_REF:0000024]
2. protein-macromolecule adaptor activity, enabled by Egm (part of mitochondrial complex I intermediate assembly complex) [sequence similarity: GO_REF:0000024]
   input: NdufAF1 [GO_REF:0000024]; ECSIT [GO_REF:0000024]; Tmem126 [GO_REF:0000024]
   occurs in: mitochondrial matrix [PMID 26362788]
   part of: mitochondrial respiratory chain complex I assembly [PMID 34386730]
   directly positively regulates (+) step 4 (Tmem126 activity) [sequence similarity: GO_REF:0000024]; step 3 (NdufAF1 activity) [sequence similarity: GO_REF:0000024]
3. activity of NdufAF1 (part of mitochondrial complex I intermediate assembly complex)
   occurs in: mitochondrion [PMID 34386730]
   part of: mitochondrial respiratory chain complex I assembly [PMID 23226344]
   is constitutively upstream of step 5 (Tmem186 activity) [biological aspect of ancestor: GO_REF:0000033]
4. activity of Tmem126 (part of mitochondrial complex I intermediate assembly complex) [no data found: GO_REF:0000015]
   occurs in: mitochondrion [PMID 34386730]
   part of: mitochondrial respiratory chain complex I assembly [PMID 34386730]
   is constitutively upstream of step 5 (Tmem186 activity) [no data found: GO_REF:0000015]
5. activity of Tmem186 (part of mitochondrial complex I intermediate assembly complex)
   part of: mitochondrial respiratory chain complex I assembly [PMID 34386730]
   is constitutively upstream of step 6 (CG15653 activity)
6. activity of CG15653
   occurs in: mitochondrion
   part of: mitochondrial respiratory chain complex I assembly
   is constitutively upstream of step 20 (Timmdc1 activity)
7. protein-arginine omega-N symmetric methyltransferase activity, enabled by CG17726 [sequence similarity: GO_REF:0000024]
   input: ND-49 [GO_REF:0000024]
   occurs in: matrix side of mitochondrial inner membrane [GO_REF:0000024]
   part of: mitochondrial respiratory chain complex I assembly [GO_REF:0000024]
   is constitutively upstream of step 14 (CG8067 monooxygenase activity) [sequence similarity: GO_REF:0000024]
8. metalloendopeptidase activity, enabled by YME1L [evidence: GO_REF:0000002]
   input: CG42488 [GO_REF:0000024]
   occurs in: mitochondrial inner membrane [PMID 26160069]
   part of: mitochondrial protein catabolic process [GO_REF:0000024]
   directly negatively regulates (-) step 19 (CG42488 molecular sequestering activity) [evidence: GO_REF:0000002]
9. activity of CG3270
   occurs in: mitochondrial inner membrane [GO_REF:0000024]
   part of: mitochondrial respiratory chain complex I assembly [GO_REF:0000024]
   is causally upstream of, positive effect (+) step 10 (Dmac2 activity)
10. activity of Dmac2
   occurs in: mitochondrion [PMID 34386730]
   part of: mitochondrial respiratory chain complex I assembly [GO_REF:0000024]
   is causally upstream of, positive effect (+) step 11 (Tmem70 activity)
11. activity of Tmem70
   occurs in: mitochondrial inner membrane [GO_REF:0000111]
   part of: mitochondrial respiratory chain complex I assembly [GO_REF:0000024]
   is constitutively upstream of step 20 (Timmdc1 activity)
12. activity of sicily
   occurs in: mitochondrion [PMID 23509070, PMID 34386730]
   part of: mitochondrial respiratory chain complex I assembly
   is constitutively upstream of step 15 (Nubpl ATP-dependent FeS chaperone activity)
13. activity of CG42380
   occurs in: mitochondrial matrix [GO_REF:0000024]
   part of: mitochondrial respiratory chain complex I assembly [GO_REF:0000024]
   directly positively regulates (+) step 14 (CG8067 monooxygenase activity)
14. monooxygenase activity, enabled by CG8067
   input: ND-20
   occurs in: matrix side of mitochondrial inner membrane [GO_REF:0000024]
   part of: mitochondrial respiratory chain complex I assembly [GO_REF:0000024]
   is constitutively upstream of step 15 (Nubpl ATP-dependent FeS chaperone activity)
15. ATP-dependent FeS chaperone activity, enabled by Nubpl [evidence: GO_REF:0000002]
   occurs in: mitochondrial inner membrane [PMID 34950192]
   part of: mitochondrial respiratory chain complex I assembly
   is constitutively upstream of step 16 (NdufAF4 activity)
16. activity of NdufAF4
   occurs in: mitochondrion [PMID 34386730]
   part of: mitochondrial respiratory chain complex I assembly [PMID 34386730]
   is constitutively upstream of step 17 (NdufAF3 activity)
17. activity of NdufAF3
   part of: mitochondrial respiratory chain complex I assembly [PMID 34386730]
   is constitutively upstream of step 20 (Timmdc1 activity)
18. metalloendopeptidase activity, enabled by Afg3l2 [sequence similarity: GO_REF:0000110]
   occurs in: mitochondrion [GO_REF:0000110]
   part of: proteolysis [GO_REF:0000110]
   directly negatively regulates (-) step 19 (CG42488 molecular sequestering activity) [sequence similarity: GO_REF:0000110]
19. molecular sequestering activity, enabled by CG42488 [sequence similarity: PMID 42361792]
   occurs in: mitochondrial inner membrane [PMID 42361792]
   part of: mitochondrial respiratory chain complex I assembly
   directly negatively regulates (-) step 20 (Timmdc1 activity) [sequence similarity: PMID 42361792]
20. activity of Timmdc1
   input: ND-39 [GO_REF:0000024]
   occurs in: mitochondrial inner membrane [PMID 34386730]
   part of: mitochondrial respiratory chain complex I assembly [PMID 34386730]
   is constitutively upstream of step 21 (CG43346 activity)
21. activity of CG43346
   occurs in: mitochondrion [GO_REF:0000024]
   part of: mitochondrial respiratory chain complex I assembly [GO_REF:0000024]
   is constitutively upstream of step 22 (CG34229 activity)
22. activity of CG34229
   occurs in: mitochondrion [GO_REF:0000024]
   part of: mitochondrial respiratory chain complex I assembly [GO_REF:0000024]
   is constitutively upstream of step 23 (respiratory chain complex I NADH dehydrogenase (ubiquinone) activity)
23. NADH dehydrogenase (ubiquinone) activity, enabled by respiratory chain complex I
   occurs in: mitochondrial inner membrane
   part of: mitochondrial electron transport, NADH to ubiquinone

Gene products: Afg3l2, CG15653, CG17726, CG3270, CG34229, CG42380, CG42488, CG43346, CG8067, Dmac2, ECSIT, Egm, ND-20, ND-39, ND-49, NdufAF1, NdufAF3, NdufAF4, Nubpl, Timmdc1, Tmem126, Tmem186, Tmem70, YME1L, sicily

Model: mitochondrial respiratory chain complex I assembly (Dmel)
CG15653 chosen as COA1 ortholog in model as CG31913 has more restricted expression. New rhea request for CG8067 enzyme in the pipes